Organism: Mus musculus
Source: PhosphoSitePlus regulatory sites

Modified sites with a known effect (1):
- S124 phosphorylation: NSIRHNLsLNECFVK | domain Forkhead | function: intracellular localization | process: cell motility, inhibited; signaling pathway regulation | note: promotes cytoplasmic localization, CK2 signaling pathway regulation, decreased cell migration | PMID 25486430

Protein: Foxc2 (forkhead box C2)
Protein type: Apoptosis; Cell development/differentiation; DNA-binding; Transcription factor
UniProt: Q61850
